microRNA: hsa-miR-4482-3p
Species: Homo sapiens
Database: miRTarBase
Content: experimentally tested microRNA to target interactions; genes are those of the organism named

Weak evidence from HITS-CLIP, PMID 19536157 (10):
DPY19L4 MAPK14 RWDD2A KLHL5 PPIP5K2 MLLT1 MT1A RPL37 CD109 SPOPL

Weak evidence from HITS-CLIP, PMID 23313552 (5):
KRR1, LMNB1, UBQLN1, WDR59, ZNF267

Weak evidence from HITS-CLIP, PMID 23824327 (36):
ASB16 CBX6 CCSER2 CSRP1 CTNNBL1 DHTKD1 FCHSD2 GABRB1 GALNT1 GLIS3 GOSR1 HYPK KIAA0319 KIAA0930 MAGEB4 PCK1 PDHB PKHD1 PLRG1 POLR3A PSMB5 RSF1 SIX1 SLC35E4 SOX17
SRSF7 STK40 THG1L TLL1 TMEM78 TRAPPC13 TRIB2 TRPC3 VMP1 VPS8 ZKSCAN2

Weak evidence from HITS-CLIP, PMID 27418678 (3):
- DDX46 (DEAD-box helicase 46)
- CDC42EP3 (CDC42 effector protein 3)
- ZNF268 (zinc finger protein 268)

Weak evidence from PAR-CLIP, HITS-CLIP, PMID 21572407 (1):
VAV3

Weak evidence from PAR-CLIP, PMID 20371350 (7):
- ABT1 (activator of basal transcription 1)
- DSPP (dentin sialophosphoprotein)
- MIMS1 (mitochondrial inner membrane structural 1)
- PBX2P1 (PBX homeobox 2 pseudogene 1)
- SALL1 (spalt like transcription factor 1)
- SKIC3 (SKI3 subunit of superkiller complex)
- TGOLN2 (trans-golgi network protein 2)

Weak evidence from PAR-CLIP, PMID 21572407 (6):
ARID5B, KLHDC10, KLHL15, RCAN2, TPRKB, ZCCHC9

Weak evidence from PAR-CLIP, PMID 22012620 (6):
BCLAF3, BTBD1, EEIG2, SEMA4F, STX7, ZNF695

Weak evidence from PAR-CLIP, PMID 22100165 (1):
- ONECUT1 (one cut homeobox 1)

Weak evidence from PAR-CLIP, PMID 23446348 (2):
- MBNL1 (muscleblind like splicing regulator 1)
- USP42 (ubiquitin specific peptidase 42)

Weak evidence from PAR-CLIP, PMID 23592263 (4):
RNF217, PDZD8, SOD2, UGCG

Weak evidence from PAR-CLIP, PMID 24398324 (5):
- CAMSAP2 (calmodulin regulated spectrin associated protein family member 2)
- KIF13A (kinesin family member 13A)
- PARD6B (par-6 family cell polarity regulator beta)
- PLEKHF2 (pleckstrin homology and FYVE domain containing 2)
- TNRC6A (trinucleotide repeat containing adaptor 6A)

Weak evidence from PAR-CLIP, PMID 26701625 (3):
- SBK1 (SH3 domain binding kinase 1)
- MYO18A (myosin XVIIIA)
- MT1E (metallothionein 1E)

Weak evidence from PAR-CLIP, PMID 27292025 (4):
ARL6IP1, IBA57, WSB2, EEF1A1
